Organism: Homo sapiens
Assembly: Heterotrimer

Components:
STK11 (Serine/threonine-protein kinase STK11, UniProt Q15831), 1 copy
STRADA (STE20-related kinase adapter protein alpha, UniProt Q7RTN6), 1 copy
CAB39 (Calcium-binding protein 39, UniProt Q9Y376), 1 copy

Disease: Peutz-Jeghers syndrome (PJS) is an inherited gastrointestinal disorder characterized by development of characteristic hamartomatous polyps throughout the gastrointestinal (GI) tract, and by mucocutaneous pigmentation. PJS carries a considerably increased risk of GI and extra-GI malignancies. [MONDO:0008280]; A germ cell tumor arising from the testis. Representative examples include teratoma, seminoma, embryonal carcinoma, and yolk sac tumor [EFO:1000566].
EC: 2.7.11.1
Rhea reactions: RHEA:17989, RHEA:46608
Reactome: R-HSA-380967
PDB structures: 2wtk
ChEMBL targets: CHEMBL3885534
hu.MAP: huMAP3_01132.1, huMAP3_01890.1
Evidence: physical interaction evidence used in manual assertion (ECO:0000353); intact:EBI-16181998
References: PMID 19892943

Complex: LKB1-STRAD-MO25 serine/threonine protein kinase complex, CAB39-STRADA variant
Complex Portal accession: CPX-2845
Also called: STK11:MO25:STRAD complex

Directly phosphorylates adenosine monophosphate-activated protein kinase (AMPK) family members on the T-loop thereby activating them. Couples cellular growth and division to the availability of cellular energy. by activating the AMP kinases when energy levels are low, inhibiting signalling pathways that promote proliferation

Properties: STRADA binds to STK11/LKB1 as a pseudo-substrate in an active conformation stabilized by CAB39/MO25 and ATP. The pseudokinase domain of STRADA binds to the kinase domain of STK11. The horseshoe-shaped CAB39 acts as a scaffold for assembly of the heterotrimer, by binding both STK11 and STRADA through highly conserved residues on the concave face of its helical repeats The binding of CAB39 to STK11 positions the STK11 activation loop in an optimally active conformation competent for phosphorylating substrates. RAS/SKP2 (Q13309)-mediated K63-linked polyubiquitination of STK11 also regulates STK11 activity by maintaining the integrity of the LKB1-STRAD-MO25 complex. CAB39 and STRADA anchor LKB1 in the cytoplasm, excluding it from the nucleus.

Gene Ontology: cytoplasm (GO:0005737); protein serine/threonine kinase activity (GO:0004674); serine/threonine protein kinase complex (GO:1902554)